Automatic matches of the figure's words to Homo sapiens gene names (unchecked): LZTR1, IRF3, F9, EIF4E

Caption: Innate immune pathways inhibition by calicivirus infection. (I) FCV NS3 prevents IRF-3 activation and hampers type 1 IFN production. (II) Caspase-mediate cleavage of MNV NS1/2 for persistent infection of intestinal epithelial cells. (III) Internalization and degradation of MHC I by the action of MNV NS3 protein. (IV) Inhibition of the cellular protein secretion pathway (ER to Golgi trafficking) by HuNoV NS4 (p22) and MNV NS4 (p18). (V) Stress granules (SG) impairment by FCV and MNV infection. (VI) Inhibition of the global cell translation by MNV and FCV infection. (VII) Impairment of INF-β response by FCV strains F9, Bolin, HRB-SS. RC (replicative complex) is indicated. *Indicates phosphorylation.
Paper: Immune Response Modulation by Caliciviruses. Yoatzin Peñaflor-Téllez, et al. Front Immunol. 2019;10:2334. PMC6779827, Figure 2
Pathway figure: Innate immune pathways inhibition by calicivirus infection
